EC 2.5.1.158: hexaprenyl diphosphate synthase (prenyl-diphosphate specific)

Reaction catalysed:
- 5 isopentenyl diphosphate + dimethylallyl diphosphate = all-trans-hexaprenyl diphosphate + 5 diphosphate
Other names: HexPPS
Comments:
- This activity has been characterized from a number of fungal bifunctional enzymes.
- Following the formation of hexaprenyl diphosphate, a different domain in the enzymes catalyzes its cyclization into a triterpene (see EC 4.2.3.221 and EC 4.2.3.220). cf. EC 2.5.1.82.
Class: Transferases (EC 2.-.-.-) > Transferring alkyl or aryl groups, other than methyl groups (EC 2.5.-.-) > Transferring alkyl or aryl groups, other than methyl groups (EC 2.5.1.-)
Rhea reactions: 5 isopentenyl diphosphate + dimethylallyl diphosphate = all-trans-hexaprenyl diphosphate + 5 diphosphate (RHEA:77975)
Cofactors recorded on its proteins: Mg(2+) (3)

Swiss-Prot proteins (3 in 3 organisms):
- Colletotrichum gloeosporioides (Anthracnose fungus) (Glomerella cingulata): GCG54_00000376 (A0A8H4CUY8)
- Macrophomina phaseolina (strain MS6) (Charcoal rot fungus): MPH_02178 (K2SUY0)
- Talaromyces verruculosus (Penicillium verruculosum): P9WER5
